3 reactions in ModelSEED biochemistry, ordered through shared intermediates.

1. 1-O-vanilloyl-beta-D-glucose:delphinidin-3-O-beta-D-glucoside 7-O-beta-D-glucosyltransferase (rxn40137): Mirtillin + 1-O-Vanilloyl-beta-D-glucose <=> H+ + Vanillate + Delphinidin 3,7-di-O-beta-D-glucoside
2. delphinidin 3-O-glucoside 5-O-glucosyltransferase (vanilloyl-glucose) (rxn43200): Mirtillin + 1-O-Vanilloyl-beta-D-glucose => H+ + Vanillate + Delphin. EC 2.4.1.299; dG'0 -20.9 +/- 0.6 kcal/mol (eQuilibrator)
3. delphinidin 3-O-glucoside 7-O-glucosyltransferase (rxn46818): Mirtillin + 1-Feruloyl-D-glucose <=> H+ + Ferulate + Delphinidin 3,7-di-O-beta-D-glucoside

These steps belong to the MetaCyc pathway delphinidin diglucoside biosynthesis (acyl-glucose dependent).
Classes: Anthocyanin Biosynthesis; Flavonoid Biosynthesis; Phenylpropanoid Derivative Biosynthesis; Secondary Metabolite Biosynthesis